Organism: Bacillus velezensis (strain DSM 23117 / BGSC 10A6 / LMG 26770 / FZB42) (Bacillus amyloliquefaciens subsp. plantarum)

Member: S-adenosylmethionine:tRNA ribosyltransferase-isomerase, gene queA (RBAM_024830), UniProt A7Z767, EC 2.4.99.17
  7-aminomethyl-7-carbaguanosine(34) in tRNA + S-adenosyl-L-methionine = epoxyqueuosine(34) in tRNA + adenine + L-methionine + 2 H(+) [RHEA:32155]
  Location: Cytoplasm
  Function: Transfers and isomerizes the ribose moiety from AdoMet to the 7-aminomethyl group of 7-deazaguanine (preQ1-tRNA) to give epoxyqueuosine (oQ-tRNA).
  Evidence for the pathway: by sequence model
Member: NADPH-dependent 7-cyano-7-deazaguanine reductase, gene queF (RBAM_013520), UniProt A7Z3Y9, EC 1.7.1.13
  7-aminomethyl-7-carbaguanine + 2 NADP(+) = 7-cyano-7-carbaguanine + 2 NADPH + 3 H(+) [RHEA:13409]
  Location: Cytoplasm
  Function: Catalyzes the NADPH-dependent reduction of 7-cyano-7-deazaguanine (preQ0) to 7-aminomethyl-7-deazaguanine (preQ1).
  Evidence for the pathway: by sequence model
Member: Queuine tRNA-ribosyltransferase, gene tgt (RBAM_024820), UniProt A7Z766, EC 2.4.2.29
  7-aminomethyl-7-carbaguanine + guanosine(34) in tRNA = 7-aminomethyl-7-carbaguanosine(34) in tRNA + guanine [RHEA:24104]
  Cofactors: Zn(2+)
  Evidence for the pathway: by sequence model

Pathway: tRNA-queuosine biosynthesis (trna modification) in Bacillus velezensis (strain DSM 23117 / BGSC 10A6 / LMG 26770 / FZB42) (Bacillus amyloliquefaciens subsp. plantarum).
